# RAN-SNUPN-XPO1 complex

Organism: Homo sapiens
Source: CORUM
Cell line: HeLa cells
Purification: pull down
Reference: PMID 10209022

The complex is exported from the nucleus to the cytoplasm where RanGTP is removed from CRM1 through the action of RanBP1 and RanGAP.

Subunits (3):
- XPO1 (exportin 1): Exportin-1
- SNUPN (snurportin 1): Snurportin-1
- RAN (RAN, member RAS oncogene family): GTP-binding nuclear protein Ran

Synonyms: Snurportin-CRM1-RanGTP complex
Functions: nucleus; cytoplasm; protein export from nucleus
